GSTA2: pathway-derived functional interactions
Reactome functional interaction network. Organism: Homo sapiens.

- GSTA2 is functionally linked, without direction, to [same complex] GSTA1.